Flow diagram showing health states, treatment outcomes and the passive and active case-finding care pathways followed by patients in the compartmental model of tuberculosis
Comparing different technologies for active TB case-finding among the homeless: a transmission-dynamic modelling study. Tendai Mugwagwa, et al. Sci Rep. 2018;8:1433. PMC5780390, F1

Flow diagram showing health states, treatment outcomes and the passive and active case-finding care pathways followed by patients in the compartmental model of tuberculosis. (a) Compartments labelled in red denote infectious health states. Dashed lines represent the process of diagnosis and treatment initiation, following pathways represented in (b) and (c). Panel (b) shows the radiology based case finding pathway and (c) the radiology followed by GeneXpert case finding pathway. MDR TB* disease presumptively treated with DS TB drugs switched to MDR TB treatment after DST results.
